Reactions and enzymes of one metabolic pathway
- ammonia monooxygenase (EC 1.14.99.39): ammonia + AH2 + O2 = NH2OH + A + H2O
   note: natural substrates, generic
   ids: MetaCyc AMONITRO-RXN; BRENDA BR49216,BS402419
- hydroxylamine dehydrogenase (EC 1.7.2.6): oxidized c-type cytochrome + H2O + hydroxylamine = reduced c-type cytochrome + H+ + nitrite
   note: natural substrates, generic, protein
   ids: MetaCyc HAONITRO-RXN
Gene names in square brackets are Swiss-Prot proteins with that EC number.

Pathway: ammonia oxidation I (aerobic) (MetaCyc pathway; reactions matched in BKMS-react)